# enoyl-[acyl-carrier-protein] reductase (NADPH)
EC 1.3.1.104
Class: Oxidoreductases > Acting on the CH-CH group of donors > With NAD+ or NADP+ as acceptor
Systematic name: acyl-[acyl-carrier protein]:NADP+ oxidoreductase
Also called: acyl-ACP dehydrogenase (ambiguous); enoyl-[acyl carrier protein] (reduced nicotinamide adenine dinucleotide phosphate) reductase; NADPH 2-enoyl Co A reductase; enoyl-ACP reductase (ambiguous); fabL (gene name)

Reaction
* an acyl-[acyl-carrier protein] + NADP+ = a trans-2,3-dehydroacyl-[acyl-carrier protein] + NADPH + H+

Reactions in KEGG
* Acyl-[acyl-carrier protein] + NADP+ <=> trans-2,3-Dehydroacyl-[acyl-carrier protein] + NADPH + H+ (R01404)
* Butyryl-[acp] + NADP+ <=> But-2-enoyl-[acyl-carrier protein] + NADPH + H+ (R04430)
* Dodecanoyl-[acyl-carrier protein] + NADP+ <=> trans-Dodec-2-enoyl-[acp] + NADPH + H+ (R04725)
* Hexanoyl-[acp] + NADP+ <=> trans-Hex-2-enoyl-[acp] + NADPH + H+ (R04956)
* Octanoyl-[acp] + NADP+ <=> trans-Oct-2-enoyl-[acp] + NADPH + H+ (R04959)
* Decanoyl-[acp] + NADP+ <=> trans-Dec-2-enoyl-[acp] + NADPH + H+ (R04962)
* Tetradecanoyl-[acp] + NADP+ <=> trans-Tetradec-2-enoyl-[acp] + NADPH + H+ (R04967)
* Hexadecanoyl-[acp] + NADP+ <=> trans-Hexadec-2-enoyl-[acp] + NADPH + H+ (R04970)

Substrates
* acyl-[acyl-carrier protein]; NADP+

Products
* trans-2,3-dehydroacyl-[acyl-carrier protein]; NADPH; H+

Pathways
* Fatty acid biosynthesis (map00061)
* Metabolic pathways (map01100)

Comment
* The enzyme completes each cycle of fatty acid elongation by catalysing the stereospecific reduction of the double bond at position 2 of a growing fatty acid chain, while linked to the acyl-carrier protein, in an NADPH-dependent manner. This entry stands for enzymes whose stereo-specificity with respect to NADP+ is not known. [cf. EC 1.3.1.39 enoyl-[acyl-carrier-protein] reductase (NADPH, Re-specific), EC 1.3.1.10, enoyl-[acyl-carrier-protein] reductase (NADPH, Si-specific) and EC 1.3.1.9, enoyl-[acyl-carrier-protein] reductase (NADH)].

Orthologs
* enoyl-[acyl-carrier protein] reductase III (fabL, K10780)

History
* EC 1.3.1.104 created 2013

References
* Heath RJ et al. The enoyl-[acyl-carrier-protein] reductases FabI and FabL from Bacillus subtilis. J Biol Chem 275:40128-33 (2000) PMID:11007778
* Kim KH et al. Crystallization and preliminary X-ray crystallographic analysis of enoyl-ACP reductase III (FabL) from Bacillus subtilis. Acta Crystallogr Sect F Struct Biol Cryst Commun 63:246-8 (2007) PMID:17329825
* Kim KH et al. Crystal structures of Enoyl-ACP reductases I (FabI) and III (FabL) from B. subtilis. J Mol Biol 406:403-15 (2011) PMID:21185310
